Vitamin C
Organism: Homo sapiens
Source: UniProt keyword, keyword

Members (20):
ALKBH3, DBH, EGLN1, EGLN2, EGLN3, OGFOD1, OGFOD2, OGFOD3, P3H1, P3H2, P3H3, P4HA1, P4HA2, P4HA3, P4HTM, PAM, PHYH, PLOD1, PLOD2, PLOD3